OptFlux repository model iCyc792: Phenylalanine metabolism
Organism: an organism that the file does not name
4 reactions and 6 genes.
The model file names no subsystems; reactions are grouped by the subsystem or pathway that their identifiers have in BiGG, VMH, KEGG or MetaCyc, so a group may be only a fragment of its pathway.

1. L-Phenylalanine:2-oxoglutarate aminotransferase, EC 2.6.1.58
   2-Oxoglutarate + L-Phenylalanine <=> L-Glutamate + Phenylpyruvate  (cytosol)
   Genes: PCC7424_0436 or PCC7424_4240 or PCC7424_4784

2. acetaldehyde:NAD+ oxidoreductase (CoA-acetylating), EC 1.2.1.10
   NAD + CoA + Acetaldehyde => NADH + H+ + Acetyl-CoA  (cytosol)
   Genes: PCC7424_3674

3. Succinyl-CoA:acetyl-CoA C-acyltransferase, EC 2.3.1.16
   Acetyl-CoA + Succinyl-CoA <=> CoA + 3-Oxoadipyl-CoA  (cytosol)
   Genes: PCC7424_0494

4. S-Adenosyl-L-methionine:caffeoyl-CoA 3-O-methyltransferase, EC 2.1.1.104
   S-Adenosyl-L-methionine + Caffeoyl-CoA <=> H+ + S-Adenosyl-homocysteine + Feruloyl-CoA  (cytosol)
   Genes: PCC7424_4982

Genes: PCC7424_0436, PCC7424_4240, PCC7424_4784, PCC7424_0494, PCC7424_3674, PCC7424_4982